# Ras GTPase-activating protein 1
KEGG ortholog K04352
Symbol: RASA1, RASGAP

[Pathways]
  MAPK signaling pathway (map04010)
  MAPK signaling pathway - fly (map04013)
  Ras signaling pathway (map04014)
  Axon guidance (map04360)
  IgSF CAM signaling (map04517)

[Diseases]
  Basal cell carcinoma (H00039)
  Parkes Weber syndrome (H00532)
  Capillary malformation-arteriovenous malformation (H02043)

[Genes in model organisms]
  Homo sapiens (human): RASA1
  Mus musculus (house mouse): Rasa1
  Drosophila melanogaster (fruit fly): vap
  Rattus norvegicus (rat): Rasa1
  Danio rerio (zebrafish): rasa1a, rasa1b

[Cross-references]
  GO: 0005096

[References]
  Trahey M et al. Molecular cloning of two types of GAP complementary DNA from human placenta. Science 242:1697-700 (1988) PMID:3201259
  Pamonsinlapatham P et al. p120-Ras GTPase activating protein (RasGAP): a multi-interacting protein in downstream signaling. Biochimie 91:320-8 (2009) doi:10.1016/j.biochi.2008.10.010
